Reaction: diphosphate + cattleyene = (2E,6E,10E)-geranylgeranyl diphosphate
Mass and charge balanced.

The same reaction in each source database:
- KEGG: Geranylgeranyl diphosphate <=> Cattleyene + Diphosphate
- Rhea: (2E,6E,10E)-geranylgeranyl diphosphate = cattleyene + diphosphate

Names: geranylgeranyl-diphosphate diphosphate-lyase (cyclizing, cattleyene-formimg); cattleyene synthase
EC numbers: 4.2.3.225 (cattleyene synthase)
Source identifiers: KEGG R13300, Rhea 78987
MetaNetX MNXR202941
